NBPF3: innate immunity interactions
Curated in InnateDB. Organism: Homo sapiens.

APP physically associates with NBPF3 (physical association). protein array, PMID 21832049